Relations of Homo sapiens PLA2G4A in PhosphoSitePlus, through Pathway Commons

PLA2G4A has its phosphorylation controlled by CDK5 [PMID 7766652, 8636128, 9468497, 11737068, 12370087, 12576304 and 23 more]; MAPK1 [PMID 7766652, 8381049, 8636128, 9468497, 11737068, 12370087 and 14 more]; PRKCZ [PMID 32559461].
PLA2G4A has its state changed by MAPK1 [PMID 7766652, 8381049, 8636128, 9468497, 11737068, 12370087 and 14 more]; PRKCZ [PMID 32559461].